Polypeptide chain elongation in Synechococcus sp. (strain JA-3-3Ab) (Cyanobacteria bacterium Yellowstone A-Prime)

Class: Protein biosynthesis

Member: Elongation factor P, gene efp (CYA_1272), UniProt Q2JUZ8
  Location: Cytoplasm
  Function: Involved in peptide bond synthesis. Stimulates efficient translation and peptide-bond synthesis on native or reconstituted 70S ribosomes in vitro. Probably functions indirectly by altering the affinity of the ribosome for aminoacyl-tRNA, thus increasing their reactivity as acceptors for peptidyl transferase.
  Evidence for the pathway: by sequence model
